Relations of Homo sapiens SYNJ2 in Comparative Toxicogenomics Database, through Pathway Commons
Gene-to-gene relations here were derived automatically, often by joining two papers through a shared chemical. They need not mean that one gene acts on the other.

SYNJ2 has its expression controlled by ESR2 [PMID 19059307]; INS [PMID 28628672]; NOG [PMID 27188386]; PPARA [PMID 19710929].
SYNJ2 is affected by (-)-epigallocatechin 3-gallate [PMID 22079256]; 17beta-estradiol [PMID 17404688, 23019147]; 2,3,7,8-tetrachlorodibenzodioxine [PMID 21632981, 22574217, 33387578]; 3-isobutyl-1-methyl-7H-xanthine [PMID 28628672]; 4,4'-sulfonyldiphenol [PMID 28628672]; Arsenic [PMID 18414638]; Arsenic Trioxide [PMID 12852829]; CGP 52608 [PMID 28238834]; Delta(9)-tetrahydrocannabinol [PMID 29691375]; Selenium [PMID 19244175]; Silver [PMID 28959546]; Vitamin E [PMID 19244175]; aflatoxin B1 [PMID 22100608, 25378103, 30157460]; all-trans-retinoic acid [PMID 23724009]; aristolochic acid A [PMID 33212167]; belinostat [PMID 26272509]; benzo[a]pyrene diol epoxide I [PMID 19150397]; bis(2-ethylhexyl) phthalate [PMID 31163220]; bisphenol A [PMID 28628672, 31601247]; caffeine [PMID 35688186]; calcitriol [PMID 16002434]; cobalt dichloride [PMID 19320972]; copper(II) sulfate [PMID 19549813]; cyclosporin A [PMID 25562108, 27989131]; cypermethrin [PMID 36063984].
SYNJ2 is affected by dexamethasone [PMID 25047013, 28628672]; dicrotophos [PMID 28302478]; dorsomorphin [PMID 27188386]; entinostat [PMID 27188386]; gallic acid [PMID 34408198]; genistein [PMID 23019147]; hydrogen peroxide [PMID 20044591]; indometacin [PMID 28628672]; mercury dibromide [PMID 26272509, 27188386]; methotrexate [PMID 17400583]; methylmercury chloride [PMID 23179753, 26272509, 27188386, 28001369]; paracetamol [PMID 25704631, 29067470, 33387578]; phenylmercury acetate [PMID 26272509, 27188386]; pirinixic acid [PMID 19710929]; potassium chromate [PMID 22079256]; progesterone [PMID 17404688]; raloxifene hydrochloride [PMID 19059307]; sodium arsenite [PMID 28589171]; sunitinib [PMID 31533062]; tamoxifen [PMID 19059307]; tert-butyl hydroperoxide [PMID 15336504]; trichostatin A [PMID 24935251]; valproic acid [PMID 23179753, 24383497, 24935251, 25192806, 27188386, 28001369].
SYNJ2 is in a complex with RORA.